MNXR184548: medium-chain acyl-CoA ligase

Reaction: diphosphate (MNXM11) + AMP (MNXM728294) + 4-oxopentanoyl-CoA (MNXM818742) = 4-oxopentanoate (MNXM37702) + ATP (MNXM3) + CoA (MNXM727276)
Mass and charge balanced.
Compounds:
- diphosphate (MNXM11; chebi:33019), HO7P2, charge -3, SMILES [H]OP(=O)([O-])OP(=O)([O-])[O-]
- AMP (MNXM728294; chebi:456215), C10H12N5O7P, charge -2, SMILES NC1=NC=NC2=C1N=CN2[C@@H]1O[C@H](COP(=O)([O-])[O-])[C@@H](O)[C@H]1O
- 4-oxopentanoyl-CoA (MNXM818742; chebi:231927), C26H38N7O18P3S, charge -4, SMILES CC(=O)CCC(=O)SCCNC(=O)CCNC(=O)[C@H](O)C(C)(C)COP(=O)([O-])OP(=O)([O-])OC[C@H]1O[C@@H](N2C=NC3=C2N=CN=C3N)[C@H](O)[C@@H]1OP(=O)([O-])[O-]
- 4-oxopentanoate (MNXM37702; chebi:39150), C5H7O3, charge -1, SMILES CC(=O)CCC(=O)[O-]
- ATP (MNXM3; chebi:30616), C10H12N5O13P3, charge -4, SMILES NC1=NC=NC2=C1N=CN2[C@@H]1O[C@H](COP(=O)([O-])OP(=O)([O-])OP(=O)([O-])[O-])[C@@H](O)[C@H]1O
- CoA (MNXM727276; chebi:57287), C21H32N7O16P3S, charge -4, SMILES CC(C)(COP(=O)([O-])OP(=O)([O-])OC[C@H]1O[C@@H](N2C=NC3=C2N=CN=C3N)[C@H](O)[C@@H]1OP(=O)([O-])[O-])[C@@H](O)C(=O)NCCC(=O)NCCS
EC numbers: 6.2.1.2 (medium-chain acyl-CoA ligase)

The same reaction in each source database:
- MetaCyc RXN-19185: 4-oxopentanoate + coenzyme A + ATP => 4-oxopentanoyl-CoA + AMP + diphosphate
- ModelSEED rxn42333: ATP + CoA + 3-acetylpropionic acid = PPi + AMP + H+ + 4-oxopentanoyl-CoA
